Thermodynamics of the reactions of nitrilase (EC 3.5.5.1), NIST TECRDB

3-indoleacetonitrile(aq) + 2 H2O(l) = indole-3-acetic acid(aq) + ammonia(aq)
  05TEW/GOL Method: calorimetry.
  - T 298.15 K, pH 7.51, I 0.29 M, rating A
benzonitrile(aq) + 2 H2O(aq) = benzoic acid(aq) + ammonia(aq)
  05TEW/GOL Method: calorimetry.
  - T 298.15 K, pH 7.51, I 0.29 M, rating A
benzyl cyanide(aq) + 2 H2O(aq) = phenylacetic acid(aq) + ammonia(aq)
  05TEW/GOL Method: calorimetry.
  - T 298.15 K, pH 7.51, I 0.29 M, rating A